1-hexadecanoyl-2-(5Z,8Z,11Z,14Z-eicosatetraenoyl)-sn-glycero-3-phosphate (cpd40335) in ModelSEED biochemistry

formula C39H67O8P, charge -2; SMILES CCCCC/C=C\C/C=C\C/C=C\C/C=C\CCCC(=O)O[C@H](COC(=O)CCCCCCCCCCCCCCC)COP(=O)([O-])[O-]; InChIKey SPYWWYSOADUXOQ-YABMZCMSSA-L

Synonyms: (2R)-3-(hexadecanoyloxy)-2-[(5Z,8Z,11Z,14Z)-icosa-5,8,11,14-tetraenoyloxy]propyl phosphate; 1-hexadecanoyl-2-(5Z,8Z,11Z,14Z-icosatetraenoyl)-sn-glycero-3-phosphate(2-); 2-arachidonoyl-1-palmitoyl-sn-glycero-3-phosphate(2-); PA(16:0/20:4(5Z,8Z,11Z,14Z))

ChEBI 72864

Formed in:
- Arachidonyl-CoA + 1-Palmitoylglycerol 3-phosphate <=> CoA + 1-hexadecanoyl-2-(5Z,8Z,11Z,14Z-eicosatetraenoyl)-sn-glycero-3-phosphate (rxn50443)
- ATP + 1-hexadecanoyl-2-(5Z,8Z,11Z,14Z-eicosatetraenoyl)-sn-glycerol <=> ADP + H+ + 1-hexadecanoyl-2-(5Z,8Z,11Z,14Z-eicosatetraenoyl)-sn-glycero-3-phosphate (rxn51150)
Consumed in:
- H2O + 1-hexadecanoyl-2-(5Z,8Z,11Z,14Z-eicosatetraenoyl)-sn-glycero-3-phosphate => Phosphate + 1-hexadecanoyl-2-(5Z,8Z,11Z,14Z-eicosatetraenoyl)-sn-glycerol (rxn51690)
- CTP + H+ + 1-hexadecanoyl-2-(5Z,8Z,11Z,14Z-eicosatetraenoyl)-sn-glycero-3-phosphate <=> PPi + 1-hexadecanoyl-2-(5Z,8Z,11Z,14Z-eicosatetraenoyl)-sn-glycero-3-cytidine-5'-diphosphate (rxn52131)